Pathway figure: Coagulation and fibrinolytic cascades
Paper: When Barriers Break: Tight Junction Regulation and Dynamic Alterations of Barrier Integrity in Neurological Injury. Kayli N. Colpitts, et al. Cells. 2026 Feb;15(3). PMC12897272, F6
Possible Homo sapiens genes, matched automatically to the figure's text: TF, PLG, FDPS

Caption: Coagulation and fibrinolytic cascades. The signaling cascades mediating coagulation and fibrinolysis are represented here. The intrinsic and extrinsic pathways converge to the common pathway, ultimately leading to fibrin production. The fibrinolysis cascade is responsible for fibrin degradation. Many of these molecules interact with the BBB. Note: Adapted from “Data supporting the structural and functional characterization of Thrombin-Activatable Fibrinolysis Inhibitor in breast cancer” by M.S. Fawzy and E.A. Toriah, 2015 [127], Data in Brief, page 983. Created with Biorender.com
